brevetoxin
Mus musculus, Comparative Toxicogenomics Database, MeSH C053342

Brevetoxin analog results in decreased expression of mRNA:
- Apoa1, Apoe, Bhmt, Hpx, Lcn2, Mt1, Mt2, Orm2, Ppm1a, Saa3, Serpina3c, Serpina3h, Serpina3k, Serpina3n, Zfyve27 (PMID 14529743)

Brevetoxin analog results in increased expression of mRNA:
- Cks2, Igdcc3, Kcnj15, Mov10, Ncam1, Npr3, Ppm1a, Zfp74 (PMID 14529743)
